EC 1.14.19.34: acyl-lipid (9+3)-(E)-desaturase

Reaction catalysed:
- a (9Z)-octadecenoyl-containing glycerolipid + 2 Fe(II)-[cytochrome b5] + O2 + 2 H(+) = a (9Z,12E)-octadecadienoyl-containing glycerolipid + 2 Fe(III)-[cytochrome b5] + 2 H2O
- a (9Z)-hexadecenoyl-containing glycerolipid + 2 Fe(II)-[cytochrome b5] + O2 + 2 H(+) = a (9Z,12E)-hexadecadienoyl-containing glycerolipid + 2 Fe(III)-[cytochrome b5] + 2 H2O
Other names: acyl-lipid 12-(E)-desaturase
Comments:
- The enzymes from the plants Dimorphotheca sinuata (African daisy) and Vernicia fordii (tung oil tree) insert a trans double bond in position C-12 of oleate and palmitoleate incorporated into glycerolipids.
- The enzyme introduces the new double bond at a position three carbons away from an existing double bond at position 9, toward the methyl end of the fatty acid.
- The enzyme from tung oil tree also possesses the activity of EC 1.14.19.33.
Class: Oxidoreductases (EC 1.-.-.-) > Acting on paired donors, with incorporation or reduction of molecular oxygen. The oxygen incorporated need not be derived from O2 (EC 1.14.-.-) > With oxidation of a pair of donors resulting in the reduction of molecular oxygen to two molecules of water (EC 1.14.19.-)
Rhea reactions: a (9Z)-octadecenoyl-containing glycerolipid + 2 Fe(II)-[cytochrome b5] + O2 + 2 H(+) = a (9Z,12E)-octadecadienoyl-containing glycerolipid + 2 Fe(III)-[cytochrome b5] + 2 H2O (RHEA:38047); a (9Z)-hexadecenoyl-containing glycerolipid + 2 Fe(II)-[cytochrome b5] + O2 + 2 H(+) = a (9Z,12E)-hexadecadienoyl-containing glycerolipid + 2 Fe(III)-[cytochrome b5] + 2 H2O (RHEA:46240)
Pathways recorded on its proteins:
- Lipid metabolism; polyunsaturated fatty acid biosynthesis (1)

Swiss-Prot proteins (2 in 2 organisms):
- Dimorphotheca sinuata (African daisy): Q6RS95
- Vernicia fordii (Tung oil tree) (Aleurites fordii): Q8GZC2
